Glutathione biosynthesis in Escherichia coli (strain K12 / DH10B)

Class: Sulfur metabolism

Sub-pathway: glutathione from L-cysteine and L-glutamate
Step 1 of 2: Glutamate--cysteine ligase, gene gshA (ECDH10B_2856), UniProt B1XCM1, EC 6.3.2.2
  L-cysteine + L-glutamate + ATP = gamma-L-glutamyl-L-cysteine + ADP + phosphate + H(+) [RHEA:13285]
  Evidence for the pathway: by sequence model
